# Pyridoxine Dependency with Seizures (SMP0000571, PW000547)

Organism: Homo sapiens
Category: Metabolite Pathway / Disease

## Summary
The condition pyridoxine dependent-epilepsy is a condition that sees seizures beginning in infancy. In some cases, the seizures begin before birth. The seizures involve status epilepticus, which are seizures that last several minutes. The symptoms specific to pyridoxine dependent seizures can include hypothermia, dystonia and irritability right before an episode. They also include loss of consciousness, convulsions, and muscle rigidity. Rarely does this condition manifest between 1 to 3 years of age, although it has occured. Traditional anticonvulsant medication has proven ineffective in patients with this condition; patients are instead treated with pyridoxine daily in large doses. This compound is a b-vitamin found in food. Encephalopathy can occur if this condition is not treated, which can result in permanent brain damage. Although this condition is treated with pyridoxine, it can still cause neurological issues, such as learning disorders or developmental delay, regardless of treatment.

## Reactions and transport
1. Transport: L-Lysine [Extracellular Space] => L-Lysine [Cytoplasm]; transporter: Low affinity cationic amino acid transporter 2 (SLC7A2)
2. Transport: L-Lysine [Cytoplasm] => L-Lysine [Mitochondrion]; transporter: Mitochondrial ornithine transporter 2 (SLC25A2)
3. L-Lysine + Oxoglutaric acid + NADPH => Saccharopine + Water + NADP; enzyme: Alpha-aminoadipic semialdehyde synthase, mitochondrial (AASS); in Mitochondrion
4. NAD + Saccharopine + Water => L-Glutamic acid + Allysine + NADH; enzyme: Alpha-aminoadipic semialdehyde synthase, mitochondrial (AASS); in Mitochondrion
5. Transport: Allysine [Mitochondrion] => Allysine [Cytoplasm]
6. NAD + Water + Allysine => Aminoadipic acid + NADH; enzyme: Alpha-aminoadipic semialdehyde dehydrogenase (ALDH7A1); in Mitochondrion
7. Oxoglutaric acid + Aminoadipic acid <=> L-Glutamic acid + Oxoadipic acid; enzyme: Kynurenine/alpha-aminoadipate aminotransferase, mitochondrial (AADAT); in Mitochondrion
8. Coenzyme A + Oxoadipic acid => Carbon dioxide + Glutaryl-CoA; enzyme: Oxoglutarate dehydrogenase complex (DLST, DLD, DHTKD1); EC 1.2.4.2; in Mitochondrion
9. electron-transfer flavoprotein + Glutaryl-CoA => Carbon dioxide + Reduced electron-transfer flavoprotein + Crotonoyl-CoA; enzyme: Glutaryl-CoA dehydrogenase, mitochondrial (GCDH); EC 1.3.8.6; in Mitochondrion
10. Oxygen + L-Pipecolic acid => (S)-2,3,4,5-Tetrahydropiperidine-2-carboxylate + Hydrogen peroxide; enzyme: Peroxisomal sarcosine oxidase (PIPOX); in Peroxisome
11. Water + (S)-2,3,4,5-Tetrahydropiperidine-2-carboxylate <=> Allysine; spontaneous
12. 3-Hydroxybutyryl-CoA <=> Water + Crotonoyl-CoA; enzyme: Enoyl-CoA hydratase, mitochondrial (ECHS1); EC 4.2.1.17; in Mitochondrion
13. NAD + 3-Hydroxybutyryl-CoA => Acetoacetyl-CoA + Hydrogen Ion + NADH; enzyme: Hydroxyacyl-coenzyme A dehydrogenase, mitochondrial (HADH); EC 1.1.1.35; in Mitochondrion
14. 2 Acetyl-CoA <=> Acetoacetyl-CoA + Coenzyme A; enzyme: Acetyl-CoA acetyltransferase, mitochondrial (ACAT1); EC 2.3.1.9; in Mitochondrion

## Linked pathways
Citric Acid Cycle (SMP0000057) via Acetyl-CoA; Biotin Metabolism (SMP0000066) via L-Lysine

## Proteins
Enoyl-CoA hydratase, mitochondrial (ECHS1, P30084); Alpha-aminoadipic semialdehyde dehydrogenase (ALDH7A1, P49419); Acetyl-CoA acetyltransferase, mitochondrial (ACAT1, P24752); Peroxisomal sarcosine oxidase (PIPOX, Q9P0Z9); Hydroxyacyl-coenzyme A dehydrogenase, mitochondrial (HADH, Q16836); Kynurenine/alpha-aminoadipate aminotransferase, mitochondrial (AADAT, Q8N5Z0); Alpha-aminoadipic semialdehyde synthase, mitochondrial (AASS, Q9UDR5); Dihydrolipoyllysine-residue succinyltransferase component of 2-oxoglutarate dehydrogenase complex, mitochondrial (DLST, P36957); Mitochondrial ornithine transporter 2 (SLC25A2, Q9BXI2); Low affinity cationic amino acid transporter 2 (SLC7A2, P52569); Probable 2-oxoglutarate dehydrogenase E1 component DHKTD1, mitochondrial (DHTKD1, Q96HY7); Dihydrolipoyl dehydrogenase, mitochondrial (DLD, P09622); Glutaryl-CoA dehydrogenase, mitochondrial (GCDH, Q92947)

## Metabolites
(S)-2,3,4,5-Tetrahydropiperidine-2-carboxylate; 3-Hydroxybutyryl-CoA; Acetoacetyl-CoA; Acetyl-CoA; Allysine; Aminoadipic acid; Carbon dioxide; Coenzyme A; Crotonoyl-CoA; Glutaryl-CoA; Hydrogen Ion; Hydrogen peroxide; L-Glutamic acid; L-Lysine; L-Pipecolic acid; NAD; NADH; NADP; NADPH; Oxoadipic acid; Oxoglutaric acid; Oxygen; Reduced electron-transfer flavoprotein; Saccharopine; Water; electron-transfer flavoprotein

## References
PMID 12881619, PMID 20301659, PMID 10775527, PMID 12853948, PMID 463877, PMID 20207735, PMID 17068770, PMID 8088832, PMID 12126930, PMID 14702039